A drug group

[Class]
  Ophthalmic agent
  DG03201  Intraocular pressure lowering agent

This drug group is Netarsudil.
KEGG drug group DG02692

[Members]
  D11030  Netarsudil (USAN/INN)
  D11031  Netarsudil mesylate (USAN); Netarsudil mesilate (JAN)  <US>

[Comment]
  ATC code: S01EX05
